chlorpyrifos degradation

Organisms with evidence: Levilactobacillus brevis, Paracoccus sp. TRP, Cupriavidus sp. DT-1
Source: MetaCyc

Identifier: PWY-8065
Pathway class: Aromatic Compound Degradation
Expected taxonomic range: Fungi; Bacteria

Reaction steps:
1. chlorpyrifos + H2O => 3,5,6-trichloro-2-pyridinol + diethylthiophosphate + H+ (EC 3.1.8.1; RXN-20725)
   enzyme: chlorpyrifos hydrolase [Lactobacillus brevis], encoded by opdB (C0K3M4)
   enzyme: chlorpyrifos hydrolase [Paracoccus sp. TRP], encoded by cpd (A0A1X7LL67); inhibited by Hg2+, phenylmethanesulfonyl fluoride (irreversible)
   enzyme: chlorpyrifos hydrolase [Cupriavidus sp. DT-1], encoded by mpd (I6W7X8)
2. diethylthiophosphate + H2O => diethylphosphate + hydrogen sulfide (EC 3.13.1.-; PHOSPHO-DETHIO-RXN)
   no enzyme is linked to this step in the database

Genes (3): opdB, cpd, mpd
